Mechanism of Osthole in the Treatment of Gastric Cancer Based on Network Pharmacology and Molecular Docking Technology
The Mechanism of Osthole in the Treatment of Gastric Cancer Based on Network Pharmacology and Molecular Docking Technology. Yunjie Ju. Appl Bionics Biomech. 2022;2022:5997895. PMC9050318, F6

The Compound–Target–Pathway–Disease network (the green nodes are pathway disease cotargets; the blue nodes are targets that do not involve pathways. The red, purple, and orange nodes represent diseases, pathways, and compounds; edges represent their interactions).

Text mining of the figure suggests these Homo sapiens genes: TRAPPC3, TNF, BCL2L1
